Olfr1451 (MGI:MGI:3031285)
GO-CAM causal activity model. Organism: Mus musculus.

Annotated activities:
- Or5b99 acts causally upstream of or within sensory perception of smell [sequence alignment: PMID 14611657]
- Or5b99 acts causally upstream of or within G protein-coupled receptor signaling pathway [sequence alignment: PMID 14611657]
- Or5b99 has olfactory receptor activity [sequence alignment: PMID 14611657]
Other statements:
- Or5b99 (located in membrane) [sequence alignment: PMID 14611657]